# TBC1D10C
Organism: Homo sapiens
Identifier: Q8IV04
Protein name: Carabin

Regulation collected from pathway and interaction resources:
1. CREB1 (Cyclic AMP-responsive element-binding protein 1) activates TBC1D10C [SPIKE; PMID 20864035]
2. MYC (Myc proto-oncogene protein) inhibits TBC1D10C [SPIKE; PMID 17093053]
3. Binding partners, no direction known: HOXA1 [HuRI, IntAct; PMID 25416956, 32296183]; KLHL12 [HuRI, IntAct; PMID 25416956, 32296183]

Intercellular roles and location: intracellular